Proteins that act on one lipid class (a kind of Ceramide), from SwissLipids.
SMILES: CCCCCCCCCCCCCC[C@@H](O)[C@@H](O)[C@H](CO)NC([*])=O

Proteins acting on it or on its members in Saccharomyces cerevisiae (strain ATCC 204508 / S288c) (Baker's yeast): LAG1 (Ceramide synthase LAG1), LAC1 (Ceramide synthase LAC1), YPC1 (Alkaline ceramidase YPC1), SUR2 (Sphingolipid C4-hydroxylase SUR2), ISC1 (Inositol phosphosphingolipids phospholipase C)
Proteins acting on it or on its members in Homo sapiens (Human): ACER3 (Alkaline ceramidase 3), DEGS2 (Sphingolipid delta(4)-desaturase/C4-monooxygenase DES2)
Proteins acting on it or on its members in Mycobacterium tuberculosis (strain ATCC 25618 / H37Rv): Rv0669c (Neutral ceramidase)
Proteins acting on it or on its members in Mus musculus (Mouse): Degs2 (Sphingolipid delta(4)-desaturase/C4-monooxygenase DES2)

Together, these records describe Ceramide (t18:0).